Regulon: EbgR regulon
Organism: Vibrio harveyi ATCC BAA-1116
Source: RegPrecise 3
Regulator type: Transcription factor
Regulation mode: repressor
Size: 1 genes in 1 operons
Method: comparative genomics reconstruction; positions are relative to the first gene's start codon
Biological process: Galactosides utilization
Effector: Beta-galactosides
Regulator family: LacI
Regulator locus tag: VIBHAR_03334
Regulog: EbgR - Vibrionales

Regulated operons:
- ebgR. Site: CACAGTTTTACTAAAAATTTG at -104 (score 5.4). Genes: ebgR (VIBHAR_03334): Evolved beta-D-galactosidase transcriptional repressor, LacI family.
